Class: enzyme

Ligands:
1. M826 (inhibitor, inhibition; pIC50 6.5; human; PMID 15686936)
2. VRT-043198 (inhibitor, inhibition; pKi 9.4; human; PMID 17289835)
3. casp 4 inhib (inhibitor, inhibition; pKi 5.4; human; PMID 11384246)

Target: Caspase 4
Family: C14: Caspase
Genes: human CASP4; mouse Casp4; rat Casp4